Methylnitrosourea
Homo sapiens, Comparative Toxicogenomics Database, MeSH D008770

Methylnitrosourea results in decreased expression of mRNA:
- CDH1, FOXA1, FOXA2, SNAI2 (PMID 27221058)
- ALDH1A1, NTM, S100P (PMID 25922126)
- AURKA, CENPA (PMID 27233451)

Methylnitrosourea results in increased expression of mRNA:
- CDKN1A, SGK1 (PMID 29110037)
- ZEB1 (PMID 27221058)

Methylnitrosourea results in increased carbamoylation of protein:
- HBA1, HBA2, HBB (PMID 15655799)

Methylnitrosourea results in decreased expression of:
- CCNA2, CDK1 (PMID 15870882)

Methylnitrosourea results in decreased phosphorylation of protein:
- AURKB (PMID 27233451)

Methylnitrosourea results in increased expression of protein modified form:
- H2AX (PMID 27233451)

Methylnitrosourea results in increased alkylation of protein:
- MGMT (PMID 8823159)

Methylnitrosourea results in increased phosphorylation of protein:
- MTOR (PMID 38977090)

Methylnitrosourea results in increased methylation of gene:
- NES (PMID 25922126)

Methylnitrosourea results in increased stability of protein:
- TP53 (PMID 27233451)

Methylnitrosourea results in increased expression of protein:
- TP53BP1 (PMID 27233451)

Methylnitrosourea results in decreased expression of protein:
- VRK1 (PMID 27233451)

Interactions in context:
- HRAS protein results in increased susceptibility to Methylnitrosourea (PMID 11182032, 11376698, 11802805)
- Limonene inhibits the reaction [HRAS protein results in increased susceptibility to Methylnitrosourea] (PMID 11802805)
- IGF1 protein results in increased susceptibility to Methylnitrosourea (PMID 15528971)
- MGMT protein results in decreased susceptibility to Methylnitrosourea (PMID 15870882, 17507295, 23288051)
- MGMT protein results in decreased susceptibility to [Methylnitrosourea co-treated with 9,10-Dimethyl-1,2-benzanthracene co-treated with Tetradecanoylphorbol Acetate] (PMID 12663516)
- Methylnitrosourea promotes the reaction [MSH2 protein binds to MLH1 protein binds to PMS2 protein] (PMID 16204460)
- MPG protein results in decreased susceptibility to Methylnitrosourea (PMID 16288039)
- MPG protein results in increased susceptibility to Methylnitrosourea (PMID 15299078, 17674369)
- Methylnitrosourea promotes the reaction [MSH2 protein binds to PCNA protein binds to MSH6 protein] (PMID 16204460)
- Methylnitrosourea promotes the reaction [sodium arsenite results in increased phosphorylation of MTOR protein] (PMID 38977090)
- sodium arsenite promotes the reaction [Methylnitrosourea results in increased phosphorylation of MTOR protein] (PMID 38977090)
- PMS2 protein results in increased susceptibility to Methylnitrosourea (PMID 16426742)
- Methylnitrosourea results in increased expression of and results in increased phosphorylation of TP53 protein (PMID 29110037)
- TP53 protein promotes the reaction [Methylnitrosourea results in decreased expression of VRK1 protein] (PMID 27233451)
- XIAP protein results in decreased susceptibility to Methylnitrosourea (PMID 12766084)

Effects on cell and tissue processes:
- Methylnitrosourea results in increased cellular response to DNA damage stimulus, in Gastric Mucosa, Cell Line, Transformed (PMID 27233451)
- [Methylnitrosourea results in increased cellular response to DNA damage stimulus] which results in decreased histone H4 acetylation, in Gastric Mucosa, Cell Line, Transformed (PMID 27233451)
- [[Methylnitrosourea results in increased cellular response to DNA damage stimulus] which results in decreased histone H4 acetylation] which results in decreased expression of AURKA mRNA, in Gastric Mucosa, Cell Line, Transformed (PMID 27233451)
- [[Methylnitrosourea results in increased cellular response to DNA damage stimulus] which results in decreased histone H4 acetylation] which results in decreased expression of CENPA mRNA, in Gastric Mucosa, Cell Line, Transformed (PMID 27233451)
- Methylnitrosourea results in decreased histone H4-K12 acetylation, in Gastric Mucosa, Cell Line, Transformed (PMID 27233451)
- Methylnitrosourea results in decreased histone H4-K5 acetylation, in Gastric Mucosa, Cell Line, Transformed (PMID 27233451)
- Methylnitrosourea results in decreased histone H4-K8 acetylation, in Gastric Mucosa, Cell Line, Transformed (PMID 27233451)
- Methylnitrosourea results in increased micronucleus organization, in B-Lymphocytes, Cell Line, Transformed (PMID 29110037)
- Methylnitrosourea results in increased negative regulation of histone H4-K16 acetylation, in Gastric Mucosa, Cell Line, Transformed (PMID 27233451)
- Methylnitrosourea results in increased negative regulation of mitotic cell cycle, in B-Lymphocytes, Cell Line, Transformed (PMID 29110037)
